E3 ubiquitin ligase: PEX2 (peroxisomal biogenesis factor 2)
Species: Homo sapiens
Database: UbiBrowser, known E3 ligase substrates
Description: E3 family: RING

Substrates (1):
- PNPLA2 (patatin like domain 2, triacylglycerol lipase): PEX2 ubiquitinates ATGL via K48-linkage poly-ubiquitination to promote its degradation in HEK293T cells.; PMID 34903883
